A compound

Properties:
Formula: C23H29FN2O
Exact mass: 368.2264
Mol weight: 368.49

Classification:
Narcotics and psychotropics in Japan [br08308.html] > Narcotics by Cabinet Order Article 1 (163 substances)

This compound is 4-Fluorobutyrfentanyl.
KEGG compound C22765
Also called: p-FBF; N-(4-Fluorophenyl)-N-(1-phenethylpiperidin-4-yl)butyramide; N-(4-Fluorophenyl)-N-[1-(2-phenylethyl)piperidin-4-yl]butanamide

Cross-references:
CAS: 244195-31-1
PubChem: 497620120
